MNXR184282: reaction in the MetaNetX namespace

Reaction: L-Threonyl-Threonyl-Carrier-Proteins + diphosphate + AMP = L-threonine + ATP + ACP
Not balanced or not checked.
Compounds:
- L-Threonyl-Threonyl-Carrier-Proteins (MNXM1091486; seedM:cpd37268), C18H34N4O10PS*2, charge 1, SMILES [*][NH2+][C@@H](COP(=O)([O-])OCC(C)(C)[C@@H](O)C(=O)NCCC(=O)NCCSC(=O)[C@@H]([NH3+])[C@@H](C)O)C([*])=O
- diphosphate (MNXM11; chebi:33019), HO7P2, charge -3, SMILES [H]OP(=O)([O-])OP(=O)([O-])[O-]
- AMP (MNXM728294; chebi:456215), C10H12N5O7P, charge -2, SMILES NC1=NC=NC2=C1N=CN2[C@@H]1O[C@H](COP(=O)([O-])[O-])[C@@H](O)[C@H]1O
- L-threonine (MNXM142; chebi:57926), C4H9NO3, charge 0, SMILES C[C@@H](O)[C@H]([NH3+])C(=O)[O-]
- ATP (MNXM3; chebi:30616), C10H12N5O13P3, charge -4, SMILES NC1=NC=NC2=C1N=CN2[C@@H]1O[C@H](COP(=O)([O-])OP(=O)([O-])OP(=O)([O-])[O-])[C@@H](O)[C@H]1O
- ACP (MNXM740696; seedM:cpd11493)
EC numbers: 6.2.1.ab

The same reaction in each source database:
- ModelSEED rxn41860: ATP + L-Threonine + ACP = PPi + AMP + L-Threonyl-Threonyl-Carrier-Proteins
